ACBD5 (Homo sapiens): relations recorded in PhosphoSitePlus

ACBD5 has its phosphorylation controlled by GSK3B [PMID 35019937].